LLL12 compound
Homo sapiens, Comparative Toxicogenomics Database, MeSH C549232

LLL12 compound results in decreased expression of mRNA:
- BCL2L1, BIRC5, CCND1 (PMID 21109950)

LLL12 compound results in decreased expression of protein:
- BCL2L1, BIRC5, CCND1 (PMID 21109950)

LLL12 compound results in decreased phosphorylation of protein:
- POU5F1, STAT3 (PMID 23333246)

LLL12 compound results in decreased activity of protein:
- STAT3 (PMID 21109950)

Interactions in context:
- LLL12 compound inhibits the reaction [IL6 protein results in increased phosphorylation of STAT3 protein] (PMID 21109950)
